Text mining of the figure suggests these Homo sapiens genes: CDH1, CDH2, SP1

Caption: Overexpression of CUG2 together with NPM1 activates Sp1 and Smad2/3 transcription factors, which bind to the TGF-β promoter. This eventually enhances production of TGF-β protein. The produced TGF-β binds to the TGF-β receptor in autocrine or paracrine manner. TGF-β signaling activates Akt and MAPKs in non-canonical ways. P38 MAPK is also directly activated by CUG2 although the signaling pathway is unknown. Subsequently, Akt and MAPK activate Smad2/3, Snail, Twist transcription factors as master regulators of EMT. Finally, Sp1 and activated Smad2/3 in the nucleus enhances binding to the CUG2 promoter, leading to increase of CUG2 transcription, which is a synergistic feedback system for both the elevated expression of CUG2 and TGF-β.
Paper: Cancer upregulated gene 2 induces epithelial-mesenchymal transition of human lung cancer cells via TGF-β signaling. Sirichat Kaowinn, et al. Oncotarget. 2017 Jan 17;8(3):5092-5110. PMC5354895, F14
Pathway figure: Cancer upregulated gene 2 induces epithelial-mesenchymal transition of human lung cancer cells via TGFB signaling
